Reaction: UDPglucose:coniferyl-alcohol 4'-beta-D-glucosyltransferase
KEGG reaction R03605

[Equation]
UDP-glucose + Sinapyl alcohol <=> UDP + Syringin

[Compounds]
* UDP (C00015, C9H14N2O12P2)
* UDP-glucose (C00029, C15H24N2O17P2)
* Syringin (C01533, C17H24O9)
* Sinapyl alcohol (C02325, C11H14O4)

[Substrate-product pairs]
* UDP / UDP-glucose (RC00005)
* Syringin / Sinapyl alcohol (RC00171)

[Pathways]
* Phenylpropanoid biosynthesis (map00940)

[Enzymes]
* coniferyl-alcohol glucosyltransferase (EC 2.4.1.111)

[Orthologs]
* coniferyl-alcohol glucosyltransferase (UGT72E, K12356): Arabidopsis UGT72E1, UGT72E3, UGT72E2
